Pathway figure: Network pathway analysis integrated the majority of proteins identified as changed on 2DE (), as shown in  but did not include S-methyl-5`thioadenosine phosphorylase, and lamin B1 because of low scoring
Paper: Network of brain protein level changes in glutaminase deficient fetal mice. Narkhyun Bae, et al. J Proteomics. ;80:10.1016/j.jprot.2013.01.013. PMC3874211, F4
Candidate Homo sapiens genes, from OCR of the figure and alias matching: RBP1, VCP, STUB1, TPI1, DLD, HTT, APOA4, HNRNPC, VDAC2, PSMA2, ACAT2, HNF4A, PSMB2, VDAC1, ADPRH, PSMA7, GLS, FSCN1, NCALD, DPYSL5, PSMC6, MLH1, LRPAP1, RCN3, DPYSL3, TGFB1, TUFM, HNRNPH1, ATIC

Caption: Network pathway analysis integrated the majority of proteins identified as changed on 2DE (), as shown in but did not include S-methyl-5`thioadenosine phosphorylase, and lamin B1 because of low scoring. Reticulocalbin 3 was not identified as a network component in the analysis, but is closely coupled to calcium signaling pathways [] in the network. The individual links between proteins are provided and referenced in .
